Reaction: UDP-N-acetyl-D-galactosamine:D-glucuronyl-N-acetyl-1,3-beta-D-galactosaminylproteoglycan beta-1,4-N-acetylgalactosaminyltransferase
KEGG reaction R04603

Equation:
UDP-N-acetyl-D-galactosamine + D-Glucuronyl-N-acetyl-1,3-beta-D-galactosaminylproteoglycan <=> UDP + N-Acetyl-beta-D-galactosaminyl-1,4-beta-D-glucuronyl-N-acetyl-1,3-beta-D-galactosaminylproteoglycan

Compounds:
UDP (C00015, C9H14N2O12P2)
UDP-N-acetyl-D-galactosamine (C00203, C17H27N3O17P2)
D-Glucuronyl-N-acetyl-1,3-beta-D-galactosaminylproteoglycan (C04800, C41H63N3O34R2)
N-Acetyl-beta-D-galactosaminyl-1,4-beta-D-glucuronyl-N-acetyl-1,3-beta-D-galactosaminylproteoglycan (C04913, C49H76N4O39R2)

Substrate-product pairs:
UDP / UDP-N-acetyl-D-galactosamine (RC00005)
D-Glucuronyl-N-acetyl-1,3-beta-D-galactosaminylproteoglycan / N-Acetyl-beta-D-galactosaminyl-1,4-beta-D-glucuronyl-N-acetyl-1,3-beta-D-galactosaminylproteoglycan (RC00049)

Enzymes:
glucuronosyl-N-acetylgalactosaminyl-proteoglycan 4-beta-N-acetylgalactosaminyltransferase (EC 2.4.1.175)

Orthologs:
chondroitin polymerizing factor (CHPF, K00747): human CHPF
chondroitin sulfate synthase (CHSY, K13499): human CHSY1, CHSY3
chondroitin synthase (fcbD, K13500)

Comment:
Same as: R05932

Cross-references:
RHEA: 20803
